MNXR148120: 1-phosphatidyl-D-myo-inositol 2-acylhydrolase

Reaction: 1-Acylglycerophosphoinositol (MNXM1370031) + Carboxylate (MNXM739615) = 1-Phosphatidyl-D-myo-inositol (MNXM730330) + H2O (WATER)
Not balanced or not checked.
Compounds:
- 1-Acylglycerophosphoinositol (MNXM1370031; keggC:C03819), C10H18O12P*, charge 0, SMILES [*]C(=O)OC[C@@H](O)COP(=O)(O)O[C@@H]1[C@H](O)[C@H](O)[C@@H](O)[C@H](O)[C@H]1O
- Carboxylate (MNXM739615; keggC:C00060), CO2*, charge -1, SMILES [*]C(=O)[O-]
- 1-Phosphatidyl-D-myo-inositol (MNXM730330; keggC:C01194), C11H17O13P*2, charge 0, SMILES [*]C(=O)OCC(COP(=O)(O)O[C@@H]1[C@H](O)[C@H](O)[C@@H](O)[C@H](O)[C@H]1O)OC([*])=O
- H2O (WATER; mnx:WATER), H2O, charge 0, SMILES [H]O[H]
EC numbers: 3.1.1.52 (phosphatidylinositol deacylase)

The same reaction in each source database:
- KEGG R03360 (1-phosphatidyl-D-myo-inositol 2-acylhydrolase): 1-Phosphatidyl-D-myo-inositol + H2O <=> 1-Acylglycerophosphoinositol + Carboxylate
